Organism: Oryza sativa

Steps, following the curated links (steps without a link are placed after those that make their inputs):

1. Formation of GABA
Inputs: L-Glu
Outputs: CO2 + GABA
Takes place in: cytosol
Catalyst: GAD, glutamate decarboxylase activity (EC 4.1.1.15)
Where:
  L-Glu = L-glutamate(1-)
  GABA = gamma-aminobutyric acid zwitterion
  GAD = any of Glutamate decarboxylase (GAD), Glutamate decarboxylase (Os03g0720300), Glutamate decarboxylase (GAD3), Glutamate decarboxylase (Os04g0447800)
PMID: 12232415, 20355097, 8626755
Leads to: step 2

2. Formation of succinic semialdehyde
Inputs: GABA + PYR
Outputs: L-Ala + SUCCSA
Takes place in: mitochondrial matrix
Catalyst: GABA-T [mitochondrion], 4-aminobutyrate:pyruvate transaminase activity (EC 2.6.1.96)
GABA-Ts can use either pyruvate or glyoxylate as amino acceptors but not α-ketoglutarate. So enzymatic activity is dependent on pyruvate or glyoxylate.
Where:
  PYR = pyruvate
  L-Ala = L-alanine zwitterion
  SUCCSA = 4-oxobutanoate
  GABA-T = any of GABA-T1 (OSL2), GABA-T3 (Os08g0205900)
Leads to: step 3

3. Formation of succinate
Inputs: H2O + NAD+ [mitochondrial matrix] + SUCCSA [mitochondrial matrix]
Outputs: SUCCA [mitochondrial matrix] + NADH [mitochondrial matrix]
Catalyst: Succinate-semialdehyde dehydrogenase (ALDH5F1) [mitochondrion], succinate-semialdehyde dehydrogenase (NAD+) activity (EC 1.2.1.24)
Where:
  SUCCA = succinate(2-)
PMID: 12740438, 10517851

4. GABA transport
Inputs: GABA [cytosol]
Outputs: GABA [mitochondrial matrix]

Participating genes (7): ALDH5F1, GAD, GAD3, OSL2, Os03g0720300, Os04g0447800, Os08g0205900

These steps make up the pathway: Glutamate degradation
Plant Reactome R-OSA-1119458; GO: GABA shunt (GO:0006540)

Parent pathway: Amino acid catabolism

Glutamate is a major amino donor for the synthesis of amino acids and other nitrogen-containing compounds in plants. Glutamate is converted into γ-Aminobutyric acid (GABA) via glutamate decarboxylase (GAD). Enzymatic activity of GAD may be activated by Ca2+/calmodulin binding at the C-terminus in response to various stresses (Shelp et al., 1999; Bouché and Fromm, 2004). GABA is a non-protein amino acid present in all living things (Bown and Shelp, 1997; Akama et al., 2001). GABA in turn is converted to succinic semialdehyde (SSA) by GABA-transaminase (GABA-T). SSA is catabolized via SSA dehydrogenase (SSADH) to form succinate, which enters the TCA cycle. The route from glutamate to succinate is known as the GABA shunt. Glutamate is known to modulate calcium signaling (Dannison et al., 2000), root system architecture ( Forde & Walch-Liu, 2009), inhibits primary root growth and stimulates the outgrowth of lateral roots near the primary root tip in Arabidopsis (Walch-Liu et al., 2006). This phenomenon is specific to glutamate but other structurally or metabolically related amino acids e.g., Asp, and Gln do not have similar effects (Forde & Walch-Liu, 2009).
Data source: RiceCyc
PMID: 8626755, 26384576, 26106401, 23122787, 28212609, 24799560, 15003233, 23421475, 17578865, 11115867, 10529826, 12740438, 10517851, 20355097, 11779628, 12232415